Caption: Pathway diagrams showing top 30 two-step pathways emanating from breast (pink ring). Nodes are classified as a “spreader” (red) or “sponge” (blue) based on the ratio of the incoming and outgoing two-step probabilities (spreader and sponge factor listed in respective ovals). (a) All patients’ pathway diagram representing 79.8% of total pathways, (b) ER+/HER2− pathway diagram representing 83.0% of total pathways, (c) ER−/HER2− pathway diagram representing 81.9% of total pathways, and (d) HER2+ pathway diagram representing 85.5% of total pathways.
Paper: Spatiotemporal progression of metastatic breast cancer: a Markov chain model highlighting the role of early metastatic sites. Paul K Newton, et al. NPJ Breast Cancer. 2015;1:15018. PMC5515198, Figure 4
Pathway figure: Pathway diagrams showing top 30 two-step pathways emanating from breast (pink ring)
